MNXR147244: mannan 1,2-(1,3)-alpha-mannosidase

Reaction: D-mannose (MNXM1364107) + G10542 (MNXM735380) = G10541 (MNXM735379) + H2O (WATER)
Not balanced or not checked.
EC numbers: 3.2.1.77 (mannan 1,2-(1,3)-alpha-mannosidase)

The same reaction in each source database:
- KEGG R06151: G10541 + H2O <=> D-Mannose + G10542
